UDP-D-xylose biosynthesis

Organism: Mus musculus
Source: MouseCyc (gene list; steps from MetaCyc)

Reactions in order:
[UDP-α-D-glucuronate biosynthesis (from UDP-glucose)]
1. UDP-α-D-glucose + H2O + 2 NAD+ => UDP-α-D-glucuronate + 2 NADH + 3 H+ (EC 1.1.1.22; UGD-RXN)
2. UDP-α-D-glucuronate + H+ => UDP-α-D-xylose + CO2 (EC 4.1.1.35; UDP-GLUCURONATE-DECARBOXYLASE-RXN)

Genes (2): Ugdh, Uxs1

Identifier: PWY-4821
Synonyms: UDP-α-D-xylose biosynthesis; UDP-xylose biosynthesis; UDP-D-xylose biosynthesis
Pathway class: UDP-sugar Biosynthesis
Part of: UDP-sugars interconversion
Sub-pathways: UDP-α-D-glucuronate biosynthesis (from UDP-glucose)
Linked pathways: UDP-α-D-glucose -> UDP-α-D-glucose biosynthesis
Expected taxonomic range: Rhizobiaceae; Eukaryota
Key reactions: UDP-glucuronate decarboxylase
References: PMID 15821883, 20847005, 12481102, 15655675, 8938413

Summary (from the reference record of this pathway):
General Background

UDP-α-D-xylose is a nucleotide sugar involved in the synthesis of diverse plant cell wall hemicelluloses (xyloglucan, xylan) and minor plant metabolites. It is also required for the synthesis of glycoproteins, animal proteoglycans and fungal polysaccharides (for review see [PMID 12481102]).

This Pathway in Plants:

In plants, the biosynthesis of UDP-α-D-xylose occurs both in the cytosol and in membrane-bound compartments. The major biosynthesis route occurs through the conversion of UDP-α-D-glucose (UDP-Glc). This conversion involves two enzymatic steps: the oxidation of UDP-α-D-glucose to UDP-α-D-glucuronate (UDP-GlcA) by a UDP-glucose dehydrogenase and the subsequent decarboxylation to UDP-α-D-xylose by a UDP-glucuronate decarboxylase. Regulation of these enzymes is important in understanding the partitioning of carbon into hemicellulose away from starch, sucrose and cellulose, which are irreversible processes. Biochemical evidence suggests that the timing of expression of UDP-glucose dehydrogenase and to some extent that of UDP-glucuronate decarboxylase may control the flux of carbon into hemicellulose in vascular differentiating tissues.

Key Notes on the Enzymes:

In plants, two different types of UDP-Glc dehydrogenases have been identified so far: the first type, exemplified by the UDP-Glc dehydrogenase isolated from soybean nodules [PMID 8938413], has a unique catalytic activity towards UDP-Glc (EC 1.1.1.22); the second type exemplified by the mammalian-like tobacco dehydrogenase [PMID 15821883] has dual dehydrogenase activities towards UDP-Glc (EC 1.1.1.22) and ethanol (EC 1.1.1.1). Similarly, biochemical analysis of UDP-glucuronate decarboxylases suggests that this enzyme may come in different forms [PMID 15821883].

This Pathway in Bacteria:

There is also evidence for this pathway in plant-associated bacteria belonging to the family Rhizobiaceae. Rhizobia are soil bacteria that fix nitrogen in the root nodules of some leguminous plants. In Sinorhizobium meliloti 1021 an operon was identified that contains genes uxe and uxs1 encoding UDP-xylose 4-epimerase and UDP-xylose synthase 1, respectively. Data from real-time 1H-NMR spectroscopy demonstrated the conversion of UDP-α-D-glucuronate to UDP-α-D-xylose, and UDP-α-D-xylose to UDP-β-L-arabinopyranose. These UDP-sugars are then used for the biosynthesis of xylose-containing and arabinose-containing cell surface glycans. Their pathways and the roles that they play in nodulation are only beginning to be elucidated [PMID 20847005].

Two orthologs of each gene encoding active enzymes were also identified in other rhizobial species including Rhizobium leguminosarum bv. viciae 3841 (loci R10559 and R10078 for uxe, R10560 and R10077 for uxs). These observations were cited in [PMID 20847005] as unpublished data.
